MNXR201352: brassinolide synthase

Reaction: reduced [NADPH--hemoprotein reductase] + O2 + castasterone = oxidized [NADPH--hemoprotein reductase] + brassinolide + H2O
Not balanced or not checked.
Compounds:
- reduced [NADPH--hemoprotein reductase] (MNXM1090405; rheaG:11964)
- O2 (MNXM735438; chebi:15379), O2, charge 0, SMILES O=O
- castasterone (MNXM736443; chebi:23051), C28H48O5, charge 0, SMILES CC(C)[C@H](C)[C@@H](O)[C@H](O)[C@@H](C)[C@H]1CC[C@H]2[C@@H]3CC(=O)[C@H]4C[C@H](O)[C@H](O)C[C@]4(C)[C@H]3CC[C@]12C
- oxidized [NADPH--hemoprotein reductase] (MNXM1090406; rheaG:11965)
- brassinolide (MNXM739698; chebi:28277), C28H48O6, charge 0, SMILES CC(C)[C@H](C)[C@@H](O)[C@H](O)[C@@H](C)[C@H]1CC[C@H]2[C@@H]3COC(=O)[C@H]4C[C@H](O)[C@H](O)C[C@]4(C)[C@H]3CC[C@]12C
- H2O (WATER; mnx:WATER), H2O, charge 0, SMILES [H]O[H]
EC numbers: 1.14.14.180 (brassinolide synthase)

The same reaction in each source database:
- Rhea 69923: castasterone + reduced [NADPH--hemoprotein reductase] + O2 = brassinolide + oxidized [NADPH--hemoprotein reductase] + H2O + H(+)
